LCMT1 (leucine carboxyl methyltransferase 1)
Signalling relations curated in SPIKE. Organism: Homo sapiens.

Interacts with: FXR2 (IP) [PMID 16189514, 16713569]